Aminosalicylic Acid
Mesocricetus auratus, Comparative Toxicogenomics Database, MeSH D010131

Interactions in context:
- NAT2 protein results in increased acetylation of Aminosalicylic Acid (PMID 15627487, 16003948)
